One subsystem of iCstrKCNa01FB23 (BioModels MODEL2304270005), a genome-scale metabolic model of Corynebacterium striatum: 6 reactions and 4 genes.

reaction | equation | compartment | EC | gene rule | PMID
Hexokinase (D-mannose:ATP) | ATP + D-Mannose -> ADP + H+ + D-Mannose 6-phosphate | cytosol | 2.7.1.7 | - | -
Phosphomannomutase | D-Mannose 1-phosphate <-> D-Mannose 6-phosphate | cytosol | 5.4.2.8 | WP_086891858 or WP_086892051 | -
Triose-phosphate isomerase | Dihydroxyacetone phosphate <-> Glyceraldehyde 3-phosphate | cytosol | 5.3.1.1 | WP_046645945 | -
GDP-mannose phyrophosphatase | GDP-D-mannose + H2O -> GMP + 2 H+ + D-Mannose 1-phosphate | cytosol | 3.6.1.21 | - | -
Mannose 1 phosphate guanylyltransferase | GTP + H+ + D-Mannose 1-phosphate -> GDP-D-mannose + Diphosphate | cytosol | 2.7.7.13 | WP_086891861 | -
Mannose-1-phosphate guanylyltransferase (GDP) | GDP + H+ + D-Mannose 1-phosphate -> GDP-D-mannose + Phosphate | cytosol | 2.7.7.22 | WP_086891861 | -

Genes: WP_086891861, WP_086891858, WP_086892051, WP_046645945

Subsystem: Fructose and mannose metabolism